Organism: Arabidopsis thaliana
Source: AraCyc PMN 17

Reactions in order:
1. α-D-glucose 6-phosphate <=> β-D-fructofuranose 6-phosphate (EC 5.3.1.9)
   enzyme: glucose-6-phosphate isomerase, encoded by AT5G42740
   enzyme: phosphoglucose isomerase, encoded by PGI1 (AT4G24620); evidence: PMID 10806248. Note: An Arabidopsis mutant (pgi1-1) with a missense mutation of the PGI1 gene has a reduced plastidic phosphoglucose isomerase (PGI) activity representing only 6.5% of that of the wild-type [PMID 10806248]. The mutant is deficient in starch synthesis.
2. β-D-fructofuranose 6-phosphate <=> D-mannopyranose 6-phosphate (EC 5.3.1.8)
   enzyme: mannose-6-phosphate isomerase, encoded by AT1G67070, AT3G02570
3. D-mannopyranose 6-phosphate <=> α-D-mannose 1-phosphate (EC 5.4.2.8)
   enzyme: phosphomannomutase, encoded by AT5G17530, AT1G70820
   enzyme: phosphomannomutase, encoded by AT2G45790; activated by α-D-glucose 1,6-bisphosphate
4. H+ + α-D-mannose 1-phosphate + GTP => GDP-α-D-mannose + pyrophosphate (EC 2.7.7.13)
   enzyme: mannose-1-phosphate guanylyltransferase, encoded by AT1G74910, AT3G55590, AT2G04650, AT4G30570
   enzyme: GDP-D-mannose pyrophosphorylase, encoded by VTC1 (AT2G39770); evidence: PMID 10097187. Note: The characterization of the vtc1 mutant, which has a 75% reduction of ascorbic acid level compared to wild type plants, and the subsequent cloning of the vtc1 gene provided the first time strong genetic evidence for the plant ascorbic acid biosynthesis pathway. The vtc1 encoded GDP-D-mannose pyrophosphorylase provides GDP-D-mannose and thus directly supports the proposed plant pathway that ascorbic acid is synthesized via GDP-D-mannose.

Genes (12): AT5G42740, PGI1, DIN9, MEE31, AT5G17530, AT1G70820, PMM, AT1G74910, AT3G55590, AT2G04650, AT4G30570, CYT1

This is the pathway GDP-mannose biosynthesis

Identifier: PWY-5659
Pathway class: GDP-sugar Biosynthesis
Linked pathways: β-D-fructofuranose 6-phosphate -> sucrose degradation III (sucrose invertase); GDP-α-D-mannose -> GDP-L-fucose biosynthesis I (from GDP-D-mannose) -> GDP-L-galactose biosynthesis
References: PMID 10097187, 11447107

Summary:
Supporting evidence for this pathway in Arabidopsis thaliana col: This pathway is on the list of Common Viridiplantae Pathways (CVP) generated for the COMET project, which includes pathways that are thought to be present in all or most Viridiplantae species including algae. All UPP pathways are automatically imported into databases regardless of Pathologic predictions. Summary from MetaCyc: GDP-α-D-mannose is a key substrate in glycoprotein formation. In eukaryotes, D-mannose is a key monosaccharide for the glycosylation of proteins and lipids. Mannose-containing glycoconjugates, such as protein N- and C-glycans, some O-glycans, glycosylphosphatidylinositol (GPI) protein membrane anchors, and some glycolipids, have a variety of important functions. These functions include the promotion of correct folding, solubility, stability and intracellular sorting of proteins, promoting the enzymatic, hormonal or receptor activity of many proteins, and the formation of cell surface glycocalyces, extracellular matrices and protective cell walls. In addition, glycoproteins are known to play major roles in cell-cell interactions (see protein N-glycosylation initial phase (eukaryotic)) [PMID 11447107]. GDP-α-D-mannose is the critical metabolite of the mannose activation pathway for glycoconjugate synthesis in eukaryotes, as it is utilized directly or indirectly as a mannose donor for all mannosylation reactions. In addition, GDP-α-D-mannose is a precursor for the biosynthesis of several important compounds, including GDP-β-L-fucose (see GDP-L-fucose biosynthesis I (from GDP-D-mannose)) L-ascorbate (see L-ascorbate biosynthesis I (plants, L-galactose pathway)), 2-O-(α-D-mannosyl)-D-glycerate (see mannosylglycerate biosynthesis I) and GDP-D-rhamnose (see GDP-D-rhamnose biosynthesis). The crucial role of GDP-α-D-mannose is supported by the finding that deletion of certain genes in this pathway are lethal in Saccharomyces cerevisiae and Candida albicans [PMID 9195935, 10844699, 3288631, 3053713].
